Olfr1106 (MGI:MGI:3030940)
GO-CAM causal activity model. Organism: Mus musculus.

Annotated activities:
- Or5j1 acts causally upstream of or within sensory perception of smell [sequence alignment: PMID 14611657]
- Or5j1 acts causally upstream of or within G protein-coupled receptor signaling pathway [sequence alignment: PMID 14611657]
- Or5j1 has olfactory receptor activity [sequence alignment: PMID 14611657]
Other statements:
- Or5j1 (located in membrane) [sequence alignment: PMID 14611657]